Organism: Mus musculus
Source: TRRUST v2
Content: regulatory links found by sentence-based text mining and checked by hand

Targets, direction not stated (2):
- Snai2 (snail family zinc finger 2): PMID 25451679
- Jarid2 (jumonji and AT-rich interaction domain containing 2): PMID 25451679

Transcription factor: Aebp2 (AE binding protein 2)
